# Reserpine
KEGG compound C06539

Properties:
* Formula: C33H40N2O9
* Exact mass: 608.2734
* Mol weight: 608.68

Classification:
* Phytochemical compounds > Alkaloids > Alkaloids derived from tryptophan and anthranilic acid > Indole alkaloids

Comment:
* Same as: D00197

Cross-references:
* CAS: 50-55-5
* PubChem: 8769
* KNApSAcK: C00001763
* PDB-CCD: YHR[PDBj]
* NIKKAJI: J1.359E
